Pak1: innate immunity interactions
Curated in InnateDB. Organism: Mus musculus.

- Pak1 physically associates with Ppp2ca (physical association). anti bait coimmunoprecipitation, brain, PMID 23063725